Pathway: glycolysis
Organism: Campylobacter concisus (strain 13826)

Class: Carbohydrate degradation

Sub-pathway: D-glyceraldehyde 3-phosphate from glycerone phosphate
Step 1 of 1: Triosephosphate isomerase, gene tpiA (Ccon26_15040), UniProt A7ZEZ4, EC 5.3.1.1
  D-glyceraldehyde 3-phosphate = dihydroxyacetone phosphate [RHEA:18585]
  Location: Cytoplasm
  Evidence for the pathway: by sequence model

Sub-pathway: pyruvate from D-glyceraldehyde 3-phosphate
Step 2 of 5: Phosphoglycerate kinase, gene pgk (Ccon26_15050), UniProt A7ZEZ5, EC 2.7.2.3
  (2R)-3-phosphoglycerate + ATP = (2R)-3-phospho-glyceroyl phosphate + ADP [RHEA:14801]
  Location: Cytoplasm
  Evidence for the pathway: by sequence model
Step 4 of 5: Enolase, gene eno (Ccon26_17510), UniProt A7ZFN1, EC 4.2.1.11
  (2R)-2-phosphoglycerate = phosphoenolpyruvate + H2O [RHEA:10164]
  Cofactors: Mg(2+)
  Location: Cytoplasm. Secreted. Cell surface
  Function: Catalyzes the reversible conversion of 2-phosphoglycerate (2-PG) into phosphoenolpyruvate (PEP). It is essential for the degradation of carbohydrates via glycolysis.
  Evidence for the pathway: by sequence model
